Peptidyl-diphthamide biosynthesis in Pyrobaculum neutrophilum (strain DSM 2338 / JCM 9278 / NBRC 100436 / V24Sta) (Thermoproteus neutrophilus)

Class: Protein modification

Member: Diphthine synthase, gene dphB (Tneu_0216), UniProt B1YAU2, EC 2.1.1.98
  2-[(3S)-amino-3-carboxypropyl]-L-histidyl-[translation elongation factor 2] + 3 S-adenosyl-L-methionine = diphthine-[translation elongation factor 2] + 3 S-adenosyl-L-homocysteine + 3 H(+) [RHEA:36415]
  Evidence for the pathway: by sequence model
